Curated chemical-gene interactions, Comparative Toxicogenomics Database
Organism: Mus musculus

The compound results in increased expression of mRNA:
- Il10, Il22 (PMID 27900483)

Interactions in context:
- AHR gene mutant form inhibits the reaction [the compound results in increased expression of IL10 mRNA] (PMID 27900483)
- AHR gene mutant form inhibits the reaction [the compound results in increased expression of IL22 mRNA] (PMID 27900483)
- AHR gene mutant form results in decreased susceptibility to the compound (PMID 27900483)
- the compound inhibits the reaction [Dextran Sulfate results in decreased activity of CAT protein] (PMID 31737179)
- the compound inhibits the reaction [Dextran Sulfate results in increased expression of CCL11 mRNA] (PMID 32033881)
- the compound inhibits the reaction [Dextran Sulfate results in increased expression of CCL7 mRNA] (PMID 32033881)
- the compound inhibits the reaction [Dextran Sulfate results in increased expression of CSF3 mRNA] (PMID 32033881)
- the compound inhibits the reaction [Dextran Sulfate results in increased expression of CXCL2 mRNA] (PMID 32033881)
- the compound inhibits the reaction [Dextran Sulfate results in increased expression of HSPB1 mRNA] (PMID 32033881)
- the compound inhibits the reaction [Dextran Sulfate results in increased expression of IER3 mRNA] (PMID 32033881)
- the compound inhibits the reaction [Dextran Sulfate results in increased expression of IFNG mRNA] (PMID 31737179)
- the compound inhibits the reaction [Dextran Sulfate results in increased expression of IFNG protein] (PMID 31737179)
- the compound inhibits the reaction [Dextran Sulfate results in increased expression of IL17A mRNA] (PMID 31737179)
- the compound inhibits the reaction [Dextran Sulfate results in increased expression of IL17A protein] (PMID 31737179)
- the compound inhibits the reaction [Dextran Sulfate results in increased expression of IL1B mRNA] (PMID 32033881)
- the compound inhibits the reaction [Dextran Sulfate results in increased expression of IL1B protein] (PMID 31737179)
- the compound inhibits the reaction [Dextran Sulfate results in increased expression of IL1R1 mRNA] (PMID 32033881)
- the compound inhibits the reaction [Dextran Sulfate results in increased expression of IL6 mRNA] (PMID 32033881)
- the compound inhibits the reaction [Dextran Sulfate results in increased expression of LOX mRNA] (PMID 32033881)
- the compound inhibits the reaction [Dextran Sulfate results in increased expression of MMP3 mRNA] (PMID 32033881)
- the compound inhibits the reaction [Dextran Sulfate results in increased expression of MMP9 mRNA] (PMID 32033881)
- the compound inhibits the reaction [Dextran Sulfate results in increased activity of MPO protein] (PMID 31737179)
- the compound inhibits the reaction [Dextran Sulfate results in decreased expression of NFE2L2 mRNA] (PMID 31737179)
- the compound inhibits the reaction [Dextran Sulfate results in increased expression of NOS2 mRNA] (PMID 32033881)
- the compound inhibits the reaction [Dextran Sulfate results in increased expression of PTGS2 mRNA] (PMID 32033881)
- the compound inhibits the reaction [Dextran Sulfate results in increased expression of RORC mRNA] (PMID 31737179)
- the compound inhibits the reaction [Dextran Sulfate results in increased expression of SPP1 mRNA] (PMID 32033881)
- the compound inhibits the reaction [Dextran Sulfate results in increased phosphorylation of STAT1 protein] (PMID 31737179)
- the compound inhibits the reaction [Dextran Sulfate results in increased phosphorylation of STAT3 protein] (PMID 31737179)
- the compound inhibits the reaction [Dextran Sulfate results in increased expression of TBX21 mRNA] (PMID 31737179)
- the compound inhibits the reaction [Dextran Sulfate results in increased expression of TIMP1 mRNA] (PMID 32033881)
- the compound inhibits the reaction [Dextran Sulfate results in increased expression of TNF protein] (PMID 31737179)

Effects on cell and tissue processes:
- the compound inhibits the reaction [[Dextran Sulfate affects regulation of catalase activity] which results in decreased catalase activity], in Colon (PMID 31737179)
- the compound inhibits the reaction [[Dextran Sulfate affects regulation of glutathione peroxidase activity] which results in decreased glutathione peroxidase activity], in Colon (PMID 31737179)
- the compound results in increased negative regulation of acute inflammatory response to non-antigenic stimulus, in Ear (PMID 27919254)
- the compound results in increased negative regulation of granuloma formation, in Back (PMID 27919254)
- the compound inhibits the reaction [[Dextran Sulfate results in increased activity of MPO protein] which results in increased peroxidase activity], in Colon (PMID 31737179)
- the compound inhibits the reaction [[Dextran Sulfate affects regulation of superoxide dismutase activity] which results in decreased superoxide dismutase activity], in Colon (PMID 31737179)
- the compound results in decreased T-helper 17 cell differentiation, in CD4-Positive T-Lymphocytes, Th17 Cells (PMID 31737179)
- the compound inhibits the reaction [Dextran Sulfate results in increased T-helper 17 type immune response], in Mesentery, Lymph Nodes, Th17 Cells (PMID 31737179)
- the compound results in decreased T-helper 1 cell differentiation, in CD4-Positive T-Lymphocytes, Th1 Cells (PMID 31737179)
- the compound inhibits the reaction [Dextran Sulfate results in increased T-helper 1 type immune response], in Mesentery, Lymph Nodes, Th1 Cells (PMID 31737179)

Compound: Qingdai compound (MeSH C530990)
